# Metabolism and Physiological Effects of Para-cresyl glucuronide (SMP0123299, PW124673)

Organism: Homo sapiens
Category: Metabolite Pathway / Metabolic

## Summary
Para-cresyl glucuronide (P-cresyl glucuronide) is a phenolic compound that is formed through gut microbial metabolism from dietary tyrosine and a glucuronidation reaction in liver hepatic cells. After being transported into gut microbes, tyrosine undergoes reactions with the enzymes tyrosine transaminase, 4-hydroxyphenylpyruvate oxidase and 4-hydroxylphenylacetate decarboxylase to form para-cresol. Most of the p-cresol that is produced from the gut microbes then enters systemic circulation and is converted into P-cresyl sulphate by the liver. However a small portion also gets converted to P-cresyl glucuronide. This occurs when P-cresol then undergoes a reaction in a liver hepatocyte through a glucuronosyltransferase enzyme to form P-cresyl glucuronide. When P-cresyl glucuronide returns back into systemic circulation it is shown to be a uremic toxin with some similar effects to P-cresyl sulphate. P-cresyl glucuronide is shown to induce stress in renal tubule cells as well as the effect shared by p-cresyl sulphate in causing enhanced oxidative stress.

## Proteins
UDP-glucuronosyltransferase 1-7 (UGT1A7, Q9HAW7); Transporter; Decarboxylase 

## Genes in the diagram
CDR20291_0805

## Compounds and other labels in the diagram
4-Hydroxyphenylpyruvic acid; Ammonia; Carbon dioxide; L-Tyrosine; Oxygen; p-Cresol; p-Cresol glucuronide; p-Hydroxyphenylacetic acid; Protein

## References
PMID 28146081, PMID 20216, PMID 9271343, PMID 11037804, PMID 11434514